Aromatic Compounds Degradation, Toluene Pathway in Streptomyces albus J1074
Subsystem of Salb-GEM, a genome-scale metabolic model of Streptomyces albus J1074. It holds 3 reactions and 7 genes.
The model file names no subsystems; reactions are grouped by the subsystem or pathway that their identifiers have in BiGG, VMH, KEGG or MetaCyc, so a group may be only a fragment of its pathway.

- 3-methylbenzaldehyde + H2O + NAD+ → 2 H+ + m-toluate + NADH in the cytoplasm. 3-tolualdehyde dehydrogenase (EC 1.2.1.28), encoded by XNR_3418. Included by getModelFromHomology
- 4-methylbenzaldehyde + H2O + NAD+ → 2 H+ + NADH + 4-toluenecarboxylate in the cytoplasm. 4-tolualdehyde dehydrogenase (EC 1.2.1.28), encoded by XNR_3418. Included by getModelFromHomology
- (2Z,4E)-2-hydroxy-6-oxohexa-2,4-dienoate + H2O + NAD+ → (2Z,4E)-2-hydroxyhexa-2,4-dienedioate + 2 H+ + NADH in the cytoplasm. 2-hydroxymuconate 6-semialdehyde dehydrogenase;2-hydroxymuconate-6-semialdehyde dehydrogenase;2-hydroxymuconate semialdehyde dehydrogenase (EC 1.2.1.85), encoded by XNR_0363 or XNR_1178 or XNR_1185 or XNR_3881 or XNR_4007 or XNR_5220. Included by getModelFromHomology

Genes: XNR_3418, XNR_0363, XNR_1178, XNR_1185, XNR_3881, XNR_4007, XNR_5220